3-dehydro-6-deoxo-28-norteasterone (cpd39719) in ModelSEED biochemistry

formula C27H46O3, charge 0; SMILES CC(C)C[C@@H](O)[C@H](O)[C@@H](C)[C@H]1CC[C@H]2[C@@H]3CC[C@H]4CC(=O)CC[C@]4(C)[C@H]3CC[C@]12C; InChIKey VNYRYHUSEXFRBX-CAVUVSGNSA-N

Synonyms: 6-deoxo-28-nor-3-DHT; 6-deoxo-28-nor-3-DT; 6-deoxo-28-nor-3-dehydroteasterone

MetaCyc CPD-25324; ChEBI 188989

Formed in:
- Acceptor + 6-deoxo-28-nortyphasterol <=> Donor-H2 + 3-dehydro-6-deoxo-28-norteasterone (rxn58674)
- O2 + Reduced flavin + 6-deoxo-28-norteasterone <=> 2 H2O + H+ + Flavin + 3-dehydro-6-deoxo-28-norteasterone (rxn59803)
Consumed in:
- 2 O2 + 3-dehydro-6-deoxo-28-norteasterone + 2 reduced [NADPH--hemoprotein reductase] <=> 3 H2O + 2 H+ + 6-dehydro-28-norteasterone + 2 oxidized [NADPH--hemoprotein reductase] (rxn56861)
- O2 + 3-dehydro-6-deoxo-28-norteasterone + reduced [NADPH--hemoprotein reductase] <=> H2O + H+ + 3-dehydro-6alpha-hydroxy-28-norteasterone + oxidized [NADPH--hemoprotein reductase] (rxn56862)